Reaction: 2 ATP + HCO3- + Ammonia <=> 2 ADP + Orthophosphate + Carbamoyl phosphate
KEGG reaction R07641

Equation
2 ATP + HCO3- + Ammonia <=> 2 ADP + Orthophosphate + Carbamoyl phosphate

Compounds
ATP (C00002, C10H16N5O13P3)
ADP (C00008, C10H15N5O10P2)
Orthophosphate (C00009, H3PO4)
Ammonia (C00014, NH3)
Carbamoyl phosphate (C00169, CH4NO5P)
HCO3- (C00288, HCO3)

Substrate-product pairs
ATP / ADP (RC00002)
Ammonia / Carbamoyl phosphate (RC02804)

Enzymes
carbamoyl-phosphate synthase (glutamine-hydrolysing) (EC 6.3.5.5)

Comment
multi-step reaction

Cross-references
RHEA: 18032
